Aldo-keto reductase family 1 member C3 (AKR1C3, UniProt P42330)

Organism: Homo sapiens
EC: 1.-.-.-; 1.1.1.357; 1.1.1.112; 1.1.1.188; 1.1.1.239; 1.1.1.64; 1.3.1.20

Function
Catalyzes the conversion of aldehydes and ketones to alcohols. Catalyzes the reduction of prostaglandin (PG) D2, PGH2 and phenanthrenequinone (PQ) and the oxidation of 9-alpha,11-beta-PGF2 to PGD2. Functions as a bi-directional 3-alpha-, 17-beta- and 20-alpha HSD. Can interconvert active androgens, estrogens and progestins with their cognate inactive metabolites. Preferentially transforms androstenedione (4-dione) to testosterone.

Reactions catalysed
Prostaglandin D2 + NADPH => 11-Epi-PGF2a + NADP
Doxorubicin + NADPH => Doxorubicinol + NADP
Testosterone + NADP <=> Androstenedione + NADPH + Hydrogen Ion
Prostaglandin H2 => Prostaglandin F2a